Kinetics of the GPCR interactome
Kinetics of the early events of GPCR signalling. Roslin J. Adamson, et al. FEBS Lett. 2014 Dec 20;588(24):4701-4707. PMC4266533, F3

Kinetics of the GPCR interactome. Some of the initial steps in the GPCR signalling pathway. The GPCR activates a heterotrimeric G protein (a, b) via the GTPase domain of the Gα subunit, which is regulated by regulators of G protein signalling (RGS), causing hydrolysis of GTP to GDP (c). The heterotrimer dissociates into α and βγ subunits. The hydrolysis of ATP to cyclic AMP (cAMP) (d) is catalysed by interactions of Gα with adenylate cyclase, which regulates Ca2+ channels via activation of protein kinase A (PKA) by cAMP. The Gβγ subunits activate phosphatidylinositide 3-kinase and phospholipase C (PLC). PLC cleaves phosphatidylinositol 4,5-bisphosphate (PIP2) into inositol 1,4,5-trisphosphate (IP3) and diacyl glycerol (DAG) which activate the release of Ca2+ from the endoplasmic reticulum and the activation of protein kinase C (PKC). PKA and G protein-coupled receptor kinases (GRKs) phosphorylate the GPCR, leading to coupling of the receptor to arrestin and subsequent down-regulation of the receptor by internalisation for recycling or degradation in lysosomes. (a, b) Gαi1 and Gαs affinities for NTS1 of 15 ± 6 nM and 31 ± 18 nM (SE), respectively (this study). (c) BODIPY-GTP hydrolysis Km value was 120 ± 60 nM ; GTPγS binding kapp = 0.027 min−1. (d) Basal activity ∼20–65 pmol cAMP/min/mg , kobs of ∼1 × 10−3 − 6 × 10−4 s−1. (e) Spontaneous diffusion-interaction on the ms timescale , with dissociation rates of 1.3 s−1, and a KD of 2–20 nM .
